Organism: Staphylococcus aureus (strain Mu3 / ATCC 700698)

Member: Phosphatidylglycerol--prolipoprotein diacylglyceryl transferase, gene lgt (SAHV_0758), UniProt A7WZQ9, EC 2.5.1.145
  L-cysteinyl-[prolipoprotein] + a 1,2-diacyl-sn-glycero-3-phospho-(1'-sn-glycerol) = an S-1,2-diacyl-sn-glyceryl-L-cysteinyl-[prolipoprotein] + sn-glycerol 1-phosphate + H(+) [RHEA:56712]
  Location: Cell membrane; Multi-pass membrane protein
  Evidence for the pathway: by sequence model

Pathway: lipoprotein biosynthesis (diacylglyceryl transfer) (protein modification) in Staphylococcus aureus (strain Mu3 / ATCC 700698).
